MNXR182828: TrnRxn_cpd26289

Reaction: iron trichloride [side 1] = iron trichloride [side 2]
Mass and charge balanced. Transport between compartments.
Compounds:
- iron trichloride (MNXM737468; chebi:30808), Cl3Fe, charge 0, SMILES Cl[Fe](Cl)Cl

The same reaction in each source database:
- ModelSEED rxn39225 (TrnRxn_cpd26289): FeCl3 [inside] = FeCl3 [outside]
